16-Dehydroprogesterone
KEGG compound C03207
Also called: 16,17-Didehydroprogesterone

Properties
* Formula: C21H28O2
* Exact mass: 312.2089
* Mol weight: 312.44

Reactions
* 16alpha-Hydroxyprogesterone <=> 16-Dehydroprogesterone + H2O (R04166, EC 4.2.1.98)

Classification
* Lipids > ST  Sterol lipids > ST02 Steroids > ST0203 C21 steroids (gluco/mineralocorticoids, progestogins) and derivatives

Cross-references
* CAS: 1096-38-4
* PubChem: 6083
* LIPIDMAPS: LMST02030163
* NIKKAJI: J127.974B
